Pathway figure: Combined Effects of Thrombosis Pathway Gene Variants Predict Cardiovascular Events
Paper: Combined Effects of Thrombosis Pathway Gene Variants Predict Cardiovascular Events. Kirsi Auro, et al. PLoS Genet. 2007 Jul;3(7):e120. PMC1934395, F2
Automatic matches of the figure's words to Homo sapiens gene names (unchecked): TG, CRP, ICAM1, THBD, APC, F5

Caption: . Schematic Overview of the Interplay of Traditional Cardiovascular Risk Factors and Genetic Variants Contributing to Disease Risk in Our Study Sample.
